Candidate Homo sapiens genes, from OCR of the figure and alias matching: IDI1, RARRES1, FDFT1, MSX2, KCNH2, CUZD1

Caption: Biosynthesis of casbene in yeast and examples of casbene derived compounds. Schematic overview of casbene biosynthesis based on engineered mevalonate pathway in S. cerevisiae. The new biosynthetic branch starts with PaGGPPS, for production of GGPP using IPP and DMAPP as sole substrates. RcCBS mediates casbene synthesis (in red). Endogenous genes and metabolites are shown in black. Overexpressed genes are shown in blue. Genes regulated through dynamic control (ERG20 and ERG9) and genes from the steroid biosynthetic pathway are shown in gray. The truncated endogenous gene tHMG1 and the heterologous genes PaGGPPS (encoding a truncated version of the fusicoccadiene synthase from Phomopsis amygdali serving as GGPP synthase) and RcCBS (encoding a truncated version of the casbene synthase from Ricinus communis) were overexpressed to improve casbene production. The native promoter of ERG20 was replaced with PERG1 or PHXT1, respectively. The native promoter of ERG9 was replaced with PERG1. HMG-CoA, 3-hydroxy-3-methylglutaryl coenzyme A; IPP, isopentenyl pyrophosphate; DMAPP, dimethylallyl pyrophosphate; GPP, geranyl diphosphate; FPP, farnesyl diphosphate; GGPP, geranylgeranyl diphosphate.
Paper: Dynamic Control of ERG20 and ERG9 Expression for Improved Casbene Production in Saccharomyces cerevisiae. Roberta Callari, et al. Front Bioeng Biotechnol. 2018;6:160. PMC6221901, F1
Pathway figure: Biosynthesis of casbene in yeast and examples of casbene derived compounds
